6,2',4'-trimethoxyflavone
Mus musculus, Comparative Toxicogenomics Database, MeSH C546607

Interactions in context:
- 6,2',4'-trimethoxyflavone inhibits the reaction [Tetrachlorodibenzodioxin results in increased activity of AHR protein] (PMID 20634293)
- 6,2',4'-trimethoxyflavone inhibits the reaction [Tetrachlorodibenzodioxin results in increased expression of AHR mRNA] (PMID 21493753)

Effects on cell and tissue processes:
- 6,2',4'-trimethoxyflavone results in increased negative regulation of cardiac muscle cell differentiation, in Mouse Embryonic Stem Cells, Myocytes, Cardiac (PMID 24058054)
- 6,2',4'-trimethoxyflavone affects regulation of cardiac muscle cell contraction, in Mouse Embryonic Stem Cells, Myocytes, Cardiac (PMID 24058054)
